Equation: L-cysteate + H(+) = taurine + CO2
Left side:
- L-cysteate [L-cysteate(1−)]: CHEBI:58090; formula C3H6NO5S, charge -1; SMILES [NH3+][C@@H](CS(=O)(=O)[O-])C(=O)[O-]
- H(+) [hydron]: CHEBI:15378; formula H, charge 1; SMILES [H+]
Right side:
- taurine [taurine zwitterion]: CHEBI:507393; formula C2H7NO3S, charge 0; SMILES [NH3+]CCS(=O)(=O)[O-]
- CO2 [carbon dioxide]: CHEBI:16526; formula CO2, charge 0; SMILES O=C=O
Reaction SMILES (left to right): [NH3+][C@@H](CS(=O)(=O)[O-])C(=O)[O-].[H+]>>[NH3+]CCS(=O)(=O)[O-].O=C=O
Status: approved, chemically balanced.

Enzymes curated in Swiss-Prot (7 proteins, 5 organisms):
- Mus musculus (Mouse): Gadl1 (Q80WP8; experimental; PMID:26327310); Csad (Q9DBE0; experimental; PMID:26327310)
- Pyrococcus horikoshii (strain ATCC 700860 / DSM 12428 / JCM 9974 / NBRC 100139 / OT-3): mfnA (O58679; experimental; PMID:19129626)
- Bos taurus (Bovine): GADL1 (A6QM00; by similarity)
- Homo sapiens (Human): GADL1 (Q6ZQY3; by similarity); CSAD (Q9Y600; by similarity)
- Rattus norvegicus (Rat): Csad (Q64611; by similarity)

Literature: PMID:236774, PMID:19129626

Enzyme classification: EC 4.1.1.122, L-cysteate decarboxylase; EC 4.1.1.29, sulfinoalanine decarboxylase
Cross-references: MetaCyc CYSTAUR-RXN; KEGG R01682
Rhea entry RHEA:25221.
